Lipopolysaccharides (part 41 of 46)
Homo sapiens, Comparative Toxicogenomics Database, MeSH D008070

- [S-(1,2-dichlorovinyl)cysteine affects the susceptibility to Lipopolysaccharides] which results in increased expression of XCR1 mRNA (PMID 35811015)
- [S-(1,2-dichlorovinyl)cysteine co-treated with Lipopolysaccharides] results in increased expression of XCR1 mRNA (PMID 35811015)
- 2,5-dimethyl-4-benzoquinone inhibits the reaction [Lipopolysaccharides results in increased expression of XIAP protein] (PMID 31935363)
- 2-tert-butyl-4-quinone inhibits the reaction [Lipopolysaccharides results in increased expression of XIAP protein] (PMID 31935363)
- phenylbenzoquinone inhibits the reaction [Lipopolysaccharides results in increased expression of XIAP protein] (PMID 31935363)
- thymoquinone inhibits the reaction [Lipopolysaccharides results in increased expression of XIAP protein] (PMID 31935363)
- [S-(1,2-dichlorovinyl)cysteine affects the susceptibility to Lipopolysaccharides] which results in increased expression of XIRP1 mRNA (PMID 35811015)
- [S-(1,2-dichlorovinyl)cysteine co-treated with Lipopolysaccharides] results in increased expression of XIRP1 mRNA (PMID 35811015)
- [S-(1,2-dichlorovinyl)cysteine co-treated with Lipopolysaccharides] results in increased expression of XKR3 mRNA (PMID 35811015)
- [S-(1,2-dichlorovinyl)cysteine affects the susceptibility to Lipopolysaccharides] which results in increased expression of XKR9 mRNA (PMID 35811015)
- [S-(1,2-dichlorovinyl)cysteine affects the susceptibility to Lipopolysaccharides] which results in increased expression of XKRX mRNA (PMID 35811015)
- [S-(1,2-dichlorovinyl)cysteine co-treated with Lipopolysaccharides] results in decreased expression of XKRX mRNA (PMID 35811015)
- [usnic acid co-treated with Lipopolysaccharides] results in decreased expression of XRCC1 mRNA (PMID 22777745)
- [S-(1,2-dichlorovinyl)cysteine co-treated with Lipopolysaccharides] results in decreased expression of XYLT2 mRNA (PMID 35811015)
- [S-(1,2-dichlorovinyl)cysteine affects the susceptibility to Lipopolysaccharides] which results in increased expression of YAP1P1 mRNA (PMID 35811015)
- [S-(1,2-dichlorovinyl)cysteine co-treated with Lipopolysaccharides] results in increased expression of YAP1P1 mRNA (PMID 35811015)
- [Acetaminophen co-treated with Lipopolysaccharides] results in decreased expression of YARS2 mRNA (PMID 31059760)
- [S-(1,2-dichlorovinyl)cysteine co-treated with Lipopolysaccharides] results in increased expression of YIPF7 mRNA (PMID 35811015)
- [S-(1,2-dichlorovinyl)cysteine affects the susceptibility to Lipopolysaccharides] which results in increased expression of YPEL3 mRNA (PMID 35811015)
- [S-(1,2-dichlorovinyl)cysteine co-treated with Lipopolysaccharides] results in decreased expression of YPEL4 mRNA (PMID 35811015)
- [S-(1,2-dichlorovinyl)cysteine affects the susceptibility to Lipopolysaccharides] which results in increased expression of ZBTB10 mRNA (PMID 35811015)
- [S-(1,2-dichlorovinyl)cysteine affects the susceptibility to Lipopolysaccharides] which results in increased expression of ZBTB16 mRNA (PMID 35811015)
- [Lipopolysaccharides co-treated with Resveratrol] results in decreased expression of ZBTB2 mRNA (PMID 26667767)
- S-(1,2-dichlorovinyl)cysteine inhibits the reaction [Lipopolysaccharides results in increased expression of ZBTB32 mRNA] (PMID 35811015)
- [S-(1,2-dichlorovinyl)cysteine affects the susceptibility to Lipopolysaccharides] which results in increased expression of ZBTB42 mRNA (PMID 35811015)
- [S-(1,2-dichlorovinyl)cysteine affects the susceptibility to Lipopolysaccharides] which results in increased expression of ZC2HC1C mRNA (PMID 35811015)
- [S-(1,2-dichlorovinyl)cysteine affects the susceptibility to Lipopolysaccharides] which results in increased expression of ZC3H12A mRNA (PMID 35811015)
- [S-(1,2-dichlorovinyl)cysteine co-treated with Lipopolysaccharides] results in increased expression of ZC3H12A mRNA (PMID 35811015)
- [S-(1,2-dichlorovinyl)cysteine affects the susceptibility to Lipopolysaccharides] which results in increased expression of ZC3H12C mRNA (PMID 35811015)
- [S-(1,2-dichlorovinyl)cysteine co-treated with Lipopolysaccharides] results in increased expression of ZC3H12C mRNA (PMID 35811015)
- Plant Extracts affects the reaction [Lipopolysaccharides affects the expression of ZC3HAV1 mRNA] (PMID 28070326)
- [S-(1,2-dichlorovinyl)cysteine affects the susceptibility to Lipopolysaccharides] which results in increased expression of ZC3HAV1 mRNA (PMID 35811015)
- [S-(1,2-dichlorovinyl)cysteine co-treated with Lipopolysaccharides] results in increased expression of ZCCHC12 mRNA (PMID 35811015)
- [S-(1,2-dichlorovinyl)cysteine affects the susceptibility to Lipopolysaccharides] which results in increased expression of ZCCHC24 mRNA (PMID 35811015)
- [S-(1,2-dichlorovinyl)cysteine co-treated with Lipopolysaccharides] results in decreased expression of ZCCHC24 mRNA (PMID 35811015)
- [S-(1,2-dichlorovinyl)cysteine co-treated with Lipopolysaccharides] results in increased expression of ZDHHC19 mRNA (PMID 35811015)
- [S-(1,2-dichlorovinyl)cysteine co-treated with Lipopolysaccharides] results in increased expression of ZEB2-AS1 mRNA (PMID 35811015)
- [S-(1,2-dichlorovinyl)cysteine co-treated with Lipopolysaccharides] results in decreased expression of ZFHX3 mRNA (PMID 35811015)
- Bungarotoxins inhibits the reaction [[Nicotine co-treated with Lipopolysaccharides] results in increased expression of ZFP36 mRNA] (PMID 21606497)
- methyllycaconitine inhibits the reaction [[Nicotine co-treated with Lipopolysaccharides] results in increased expression of ZFP36 mRNA] (PMID 21606497)
- [Nicotine co-treated with Lipopolysaccharides] results in increased expression of ZFP36 mRNA (PMID 21606497)
- [Nicotine co-treated with Lipopolysaccharides] results in increased expression of ZFP36 protein (PMID 21606497)
- [S-(1,2-dichlorovinyl)cysteine affects the susceptibility to Lipopolysaccharides] which results in increased expression of ZFP36L1 mRNA (PMID 35811015)
- [S-(1,2-dichlorovinyl)cysteine affects the susceptibility to Lipopolysaccharides] which results in increased expression of ZFY-AS1 mRNA (PMID 35811015)
- S-(1,2-dichlorovinyl)cysteine inhibits the reaction [Lipopolysaccharides results in decreased expression of ZIC4 mRNA] (PMID 35811015)
- [S-(1,2-dichlorovinyl)cysteine affects the susceptibility to Lipopolysaccharides] which results in increased expression of ZKSCAN3 mRNA (PMID 35811015)
- [S-(1,2-dichlorovinyl)cysteine affects the susceptibility to Lipopolysaccharides] which results in increased expression of ZKSCAN8P1 mRNA (PMID 35811015)
- [S-(1,2-dichlorovinyl)cysteine affects the susceptibility to Lipopolysaccharides] which results in increased expression of ZMYM3 mRNA (PMID 35811015)
- [S-(1,2-dichlorovinyl)cysteine affects the susceptibility to Lipopolysaccharides] which results in increased expression of ZNF114 mRNA (PMID 35811015)
- [S-(1,2-dichlorovinyl)cysteine affects the susceptibility to Lipopolysaccharides] which results in increased expression of ZNF165 mRNA (PMID 35811015)
- [S-(1,2-dichlorovinyl)cysteine affects the susceptibility to Lipopolysaccharides] which results in increased expression of ZNF185 mRNA (PMID 35811015)
- [S-(1,2-dichlorovinyl)cysteine affects the susceptibility to Lipopolysaccharides] which results in increased expression of ZNF280A mRNA (PMID 35811015)
- [S-(1,2-dichlorovinyl)cysteine co-treated with Lipopolysaccharides] results in decreased expression of ZNF280A mRNA (PMID 35811015)
- S-(1,2-dichlorovinyl)cysteine inhibits the reaction [Lipopolysaccharides results in increased expression of ZNF295-AS1 mRNA] (PMID 35811015)
- [S-(1,2-dichlorovinyl)cysteine affects the susceptibility to Lipopolysaccharides] which results in increased expression of ZNF300P1 mRNA (PMID 35811015)
- [S-(1,2-dichlorovinyl)cysteine co-treated with Lipopolysaccharides] results in increased expression of ZNF300P1 mRNA (PMID 35811015)
- [S-(1,2-dichlorovinyl)cysteine affects the susceptibility to Lipopolysaccharides] which results in increased expression of ZNF334 mRNA (PMID 35811015)
- [S-(1,2-dichlorovinyl)cysteine affects the susceptibility to Lipopolysaccharides] which results in increased expression of ZNF362 mRNA (PMID 35811015)
- [S-(1,2-dichlorovinyl)cysteine co-treated with Lipopolysaccharides] results in decreased expression of ZNF362 mRNA (PMID 35811015)
- [S-(1,2-dichlorovinyl)cysteine affects the susceptibility to Lipopolysaccharides] which results in increased expression of ZNF365 mRNA (PMID 35811015)
- [S-(1,2-dichlorovinyl)cysteine co-treated with Lipopolysaccharides] results in increased expression of ZNF365 mRNA (PMID 35811015)
- [S-(1,2-dichlorovinyl)cysteine affects the susceptibility to Lipopolysaccharides] which results in increased expression of ZNF385B mRNA (PMID 35811015)
- [S-(1,2-dichlorovinyl)cysteine affects the susceptibility to Lipopolysaccharides] which results in increased expression of ZNF395 mRNA (PMID 35811015)
- [S-(1,2-dichlorovinyl)cysteine co-treated with Lipopolysaccharides] results in decreased expression of ZNF395 mRNA (PMID 35811015)
- [S-(1,2-dichlorovinyl)cysteine affects the susceptibility to Lipopolysaccharides] which results in increased expression of ZNF426-DT mRNA (PMID 35811015)
- [S-(1,2-dichlorovinyl)cysteine affects the susceptibility to Lipopolysaccharides] which results in increased expression of ZNF439 mRNA (PMID 35811015)
- [S-(1,2-dichlorovinyl)cysteine co-treated with Lipopolysaccharides] results in decreased expression of ZNF467 mRNA (PMID 35811015)
- S-(1,2-dichlorovinyl)cysteine inhibits the reaction [Lipopolysaccharides results in decreased expression of ZNF491 mRNA] (PMID 35811015)
- [S-(1,2-dichlorovinyl)cysteine affects the susceptibility to Lipopolysaccharides] which results in increased expression of ZNF516 mRNA (PMID 35811015)
- S-(1,2-dichlorovinyl)cysteine inhibits the reaction [Lipopolysaccharides results in decreased expression of ZNF516-DT mRNA] (PMID 35811015)
- [S-(1,2-dichlorovinyl)cysteine affects the susceptibility to Lipopolysaccharides] which results in increased expression of ZNF521 mRNA (PMID 35811015)
- [S-(1,2-dichlorovinyl)cysteine affects the susceptibility to Lipopolysaccharides] which results in increased expression of ZNF534 mRNA (PMID 35811015)
- [S-(1,2-dichlorovinyl)cysteine affects the susceptibility to Lipopolysaccharides] which results in increased expression of ZNF536 mRNA (PMID 35811015)
- [S-(1,2-dichlorovinyl)cysteine co-treated with Lipopolysaccharides] results in decreased expression of ZNF536 mRNA (PMID 35811015)
- [S-(1,2-dichlorovinyl)cysteine affects the susceptibility to Lipopolysaccharides] which results in increased expression of ZNF589 mRNA (PMID 35811015)
- [S-(1,2-dichlorovinyl)cysteine affects the susceptibility to Lipopolysaccharides] which results in increased expression of ZNF618 mRNA (PMID 35811015)
- [S-(1,2-dichlorovinyl)cysteine co-treated with Lipopolysaccharides] results in decreased expression of ZNF618 mRNA (PMID 35811015)
- [S-(1,2-dichlorovinyl)cysteine co-treated with Lipopolysaccharides] results in increased expression of ZNF687-AS1 mRNA (PMID 35811015)
- S-(1,2-dichlorovinyl)cysteine inhibits the reaction [Lipopolysaccharides results in decreased expression of ZNF815P mRNA] (PMID 35811015)
- [S-(1,2-dichlorovinyl)cysteine affects the susceptibility to Lipopolysaccharides] which results in increased expression of ZNF844 mRNA (PMID 35811015)
- [S-(1,2-dichlorovinyl)cysteine co-treated with Lipopolysaccharides] results in increased expression of ZNF844 mRNA (PMID 35811015)
- [S-(1,2-dichlorovinyl)cysteine affects the susceptibility to Lipopolysaccharides] which results in increased expression of ZNF890P mRNA (PMID 35811015)
- [S-(1,2-dichlorovinyl)cysteine affects the susceptibility to Lipopolysaccharides] which results in increased expression of ZNF93 mRNA (PMID 35811015)
- [S-(1,2-dichlorovinyl)cysteine affects the susceptibility to Lipopolysaccharides] which results in increased expression of ZNFX1 mRNA (PMID 35811015)
- [Lipopolysaccharides co-treated with Resveratrol] results in decreased expression of ZNRF2 mRNA (PMID 26667767)
- [S-(1,2-dichlorovinyl)cysteine co-treated with Lipopolysaccharides] results in increased expression of ZP2 mRNA (PMID 35811015)
- [S-(1,2-dichlorovinyl)cysteine co-treated with Lipopolysaccharides] results in increased expression of ZP3 mRNA (PMID 35811015)
- [S-(1,2-dichlorovinyl)cysteine affects the susceptibility to Lipopolysaccharides] which results in increased expression of ZSCAN31 mRNA (PMID 35811015)

Effects on cell and tissue processes:
- acanthoic acid inhibits the reaction [[Ethanol co-treated with Lipopolysaccharides] results in decreased activation of protein kinase activity], in Hepatic Stellate Cells, Cell Line, Transformed (PMID 28964808)
- acanthoic acid inhibits the reaction [[[Ethanol co-treated with Lipopolysaccharides] results in decreased activation of protein kinase activity] which results in decreased AMP-activated protein kinase activity], in Hepatic Stellate Cells, Cell Line, Transformed (PMID 28964808)
- [Ethanol co-treated with Lipopolysaccharides] results in decreased activation of protein kinase activity, in Hepatic Stellate Cells, Cell Line, Transformed (PMID 28964808)
- [[Ethanol co-treated with Lipopolysaccharides] results in decreased activation of protein kinase activity] which results in decreased AMP-activated protein kinase activity, in Hepatic Stellate Cells, Cell Line, Transformed (PMID 28964808)
- Lipopolysaccharides results in decreased activation of protein kinase activity, in Hepatic Stellate Cells, Cell Line, Transformed (PMID 28964808)
- [Lipopolysaccharides results in decreased activation of protein kinase activity] which results in decreased AMP-activated protein kinase activity, in Hepatic Stellate Cells, Cell Line, Transformed (PMID 28964808)
- CBR1 protein modified form inhibits the reaction [Lipopolysaccharides results in increased activation of protein kinase B activity], in Macrophages, Cell Line (PMID 25818598)
- [Lipopolysaccharides results in increased cell-cell signaling via exosome] which results in increased activation of protein kinase B activity, in Bronchi, Epithelial Cells, Cell Line, Transformed (PMID 34978009)
- adenosine-3',5'-cyclic phosphorothioate inhibits the reaction [Bucladesine inhibits the reaction [Lipopolysaccharides results in increased apoptotic DNA fragmentation]], in Human Umbilical Vein Endothelial Cells (PMID 16822680)
- Bucladesine inhibits the reaction [Lipopolysaccharides results in increased apoptotic DNA fragmentation], in Human Umbilical Vein Endothelial Cells (PMID 16822680)
- Cilostazol inhibits the reaction [Lipopolysaccharides results in increased apoptotic DNA fragmentation], in Human Umbilical Vein Endothelial Cells (PMID 16822680)
- Lipopolysaccharides results in increased apoptotic DNA fragmentation, in Human Umbilical Vein Endothelial Cells (PMID 11805214, 16822680)
- N''-cyano-N-(6-amino-3,4-dihydro-3-hydroxy-2-methyl-2-dimethoxymethyl-2H-benzopyran-4-yl)-N'-benzylguanidine inhibits the reaction [Lipopolysaccharides results in increased apoptotic DNA fragmentation], in Human Umbilical Vein Endothelial Cells (PMID 11805214)
- [NOS2 protein results in increased abundance of Nitric Oxide] inhibits the reaction [Lipopolysaccharides results in increased apoptotic DNA fragmentation], in Pulmonary Artery, Endothelial Cells, Cells, Cultured (PMID 9755104)
- SOD2 protein inhibits the reaction [Lipopolysaccharides results in increased apoptotic DNA fragmentation], in Pulmonary Artery, Endothelial Cells, Cells, Cultured (PMID 9755104)
- 4-phenylbutyric acid inhibits the reaction [Lipopolysaccharides results in increased apoptotic process], in Endothelial Cells, Cell Line (PMID 33677747)
- Acetylcysteine inhibits the reaction [Lipopolysaccharides results in increased apoptotic process], in Chondrocytes, Cell Line, Transformed (PMID 34791735)
- alpha-cyano-(3,4-dihydroxy)-N-benzylcinnamide promotes the reaction [daphnetin inhibits the reaction [Lipopolysaccharides results in increased apoptotic process]], in Caco-2 Cells (PMID 37209277)
- alpha-Tocopherol inhibits the reaction [Lipopolysaccharides results in increased apoptotic process], in Human Umbilical Vein Endothelial Cells (PMID 11805214)
- Aspirin inhibits the reaction [Lipopolysaccharides results in decreased apoptotic process], in Neutrophils, Cells, Cultured (PMID 16936242)
- BAX protein affects the reaction [Lipopolysaccharides results in increased apoptotic process], in Endothelial Cells, Cell Line (PMID 33677747)
- betadex inhibits the reaction [Lipopolysaccharides results in increased apoptotic process], in Endothelial Cells, Cell Line (PMID 33677747)
- Buthionine Sulfoximine inhibits the reaction [Lipopolysaccharides inhibits the reaction [FAS protein affects apoptotic process]], in Cells, Cultured, Neutrophils (PMID 9166861)
- daphnetin inhibits the reaction [Lipopolysaccharides results in increased apoptotic process], in Caco-2 Cells (PMID 37209277)
- EPO protein inhibits the reaction [Lipopolysaccharides results in increased apoptotic process], in Kidney Tubules (PMID 24561306)
- EPO protein inhibits the reaction [Lipopolysaccharides results in increased apoptotic process], in Kidney Tubules, Epithelial Cells (PMID 24561306)
- ERRFI1 protein affects the reaction [MIR152 mRNA affects the reaction [Lipopolysaccharides results in increased apoptotic process]], in Kidney Tubules, Epithelial Cells, Cell Line (PMID 32583487)
- ERRFI1 protein affects the reaction [MIR152 mRNA affects the reaction [Lipopolysaccharides results in increased apoptotic process]], in HEK293 Cells (PMID 32583487)
- ethyl 6-(N-(2-chloro-4-fluorophenyl)sulfamoyl)cyclohex-1-ene-1-carboxylate inhibits the reaction [Lipopolysaccharides results in increased apoptotic process], in Endothelial Cells, Cell Line (PMID 33677747)
- ethyl 6-(N-(2-chloro-4-fluorophenyl)sulfamoyl)cyclohex-1-ene-1-carboxylate inhibits the reaction [RNF31 protein inhibits the reaction [TNFAIP3 protein inhibits the reaction [Lipopolysaccharides results in increased apoptotic process]]], in Liver, Cell Line (PMID 34416243)
- FANCA mRNA alternative form affects the reaction [Lipopolysaccharides results in increased apoptotic process], in Kidney Tubules, Proximal, Cell Line, Transformed (PMID 37483096)
- [GEA 3162 results in increased abundance of Nitric Oxide] inhibits the reaction [Lipopolysaccharides results in decreased apoptotic process], in Neutrophils, Cells, Cultured (PMID 9801076)
- HDAC5 protein inhibits the reaction [semaglutide inhibits the reaction [Lipopolysaccharides results in increased apoptotic process]], in Pulmonary Artery, Endothelial Cells (PMID 36075570)
- HOXA-AS2 inhibits the reaction [Lipopolysaccharides results in increased apoptotic process], in Kidney Tubules, Proximal, Cell Line, Transformed (PMID 32048402)
- ITCH protein inhibits the reaction [Lipopolysaccharides results in increased apoptotic process], in Chondrocytes, Cells, Cultured (PMID 35385713)
- JAG1 protein affects the reaction [Lipopolysaccharides results in increased apoptotic process], in Chondrocytes, Cells, Cultured (PMID 35385713)
- JAG1 protein inhibits the reaction [ITCH protein inhibits the reaction [Lipopolysaccharides results in increased apoptotic process]], in Chondrocytes, Cells, Cultured (PMID 35385713)
- JUN protein affects the reaction [Lipopolysaccharides results in increased apoptotic process], in Endothelial Cells, Cell Line (PMID 33677747)
- KR-31612 inhibits the reaction [Lipopolysaccharides results in increased apoptotic process], in Human Umbilical Vein Endothelial Cells (PMID 11805214)
- [linsidomine results in increased abundance of Peroxynitrous Acid] inhibits the reaction [Lipopolysaccharides results in decreased apoptotic process], in Neutrophils, Cells, Cultured (PMID 9801076)
- [Lipopolysaccharides co-treated with Cannabidiol] results in increased apoptotic process, in THP-1 Cells (PMID 30796934)
- Lipopolysaccharides inhibits the reaction [4-amino-1,8-naphthalimide promotes the reaction [Arsenic Trioxide results in increased apoptotic process]], in Hep G2 Cells (PMID 25972196)
- Lipopolysaccharides inhibits the reaction [Arsenic Trioxide results in increased apoptotic process], in Hep G2 Cells (PMID 25972196)
- Lipopolysaccharides inhibits the reaction [Daunorubicin results in increased apoptotic process], in HT29 Cells (PMID 18789402)
- Lipopolysaccharides inhibits the reaction [FAS protein affects apoptotic process], in Cells, Cultured, Neutrophils (PMID 9166861)
- Lipopolysaccharides inhibits the reaction [Oxaliplatin results in increased apoptotic process], in HT29 Cells (PMID 18789402)
- Lipopolysaccharides results in decreased apoptotic process, in Neutrophils, Cells, Cultured (PMID 16936242, 9801076)
- Lipopolysaccharides results in decreased apoptotic process, in Mammary Glands, Human, Cell Line, Tumor (PMID 16213648)
- Lipopolysaccharides results in increased apoptotic process, in Human Umbilical Vein Endothelial Cells (PMID 11805214)
- Lipopolysaccharides results in increased apoptotic process, in Lung, Epithelial Cells, Cell Line, Tumor (PMID 23363613)
- Lipopolysaccharides results in increased apoptotic process, in Kidney Tubules, Epithelial Cells, Cell Line (PMID 32583487)
- Lipopolysaccharides results in increased apoptotic process, in HEK293 Cells (PMID 32583487)
- Lipopolysaccharides results in increased apoptotic process, in Kidney Tubules, Proximal, Cell Line, Transformed (PMID 32048402, 37483096)
- Lipopolysaccharides results in increased apoptotic process, in Endothelial Cells, Cell Line (PMID 33677747)
- Lipopolysaccharides results in increased apoptotic process, in Liver, Cell Line (PMID 34416243)
- Lipopolysaccharides results in increased apoptotic process, in A549 Cells (PMID 34687491)
- Lipopolysaccharides results in increased apoptotic process, in Lung, Epithelial Cells, Cell Line (PMID 34687491)
- Lipopolysaccharides results in increased apoptotic process, in Pulmonary Artery, Endothelial Cells (PMID 36075570)
- Lipopolysaccharides results in increased apoptotic process, in Chondrocytes, Cell Line, Transformed (PMID 34791735)
- Lipopolysaccharides results in increased apoptotic process, in Chondrocytes, Cells, Cultured (PMID 35385713)
- Lipopolysaccharides results in increased apoptotic process, in Caco-2 Cells (PMID 37209277)
- Lipopolysaccharides results in increased apoptotic process, in Mouth, Keratinocytes, Cells, Cultured (PMID 32329368)
- MIR152 mRNA affects the reaction [Lipopolysaccharides results in increased apoptotic process], in Kidney Tubules, Epithelial Cells, Cell Line (PMID 32583487)
- MIR152 mRNA affects the reaction [Lipopolysaccharides results in increased apoptotic process], in HEK293 Cells (PMID 32583487)
- MIR17 affects the reaction [FANCA mRNA alternative form affects the reaction [Lipopolysaccharides results in increased apoptotic process]], in Kidney Tubules, Proximal, Cell Line, Transformed (PMID 37483096)
- MIR17 inhibits the reaction [Lipopolysaccharides results in increased apoptotic process], in Kidney Tubules, Proximal, Cell Line, Transformed (PMID 37483096)
- MIR22 inhibits the reaction [Quercetin inhibits the reaction [Lipopolysaccharides results in increased apoptotic process]], in Mouth, Keratinocytes, Cells, Cultured (PMID 32329368)
- MIR590 mRNA inhibits the reaction [Lipopolysaccharides results in increased apoptotic process], in Endothelial Cells, Cell Line (PMID 33677747)
- MIR98 affects the reaction [NEAT1 affects the reaction [Lipopolysaccharides results in increased apoptotic process]], in A549 Cells (PMID 34687491)
- MIR98 affects the reaction [NEAT1 affects the reaction [Lipopolysaccharides results in increased apoptotic process]], in Lung, Epithelial Cells, Cell Line (PMID 34687491)
- N''-cyano-N-(6-amino-3,4-dihydro-3-hydroxy-2-methyl-2-dimethoxymethyl-2H-benzopyran-4-yl)-N'-benzylguanidine inhibits the reaction [Lipopolysaccharides results in increased apoptotic process], in Human Umbilical Vein Endothelial Cells (PMID 11805214)
- NEAT1 affects the reaction [Lipopolysaccharides results in increased apoptotic process], in A549 Cells (PMID 34687491)
- NEAT1 affects the reaction [Lipopolysaccharides results in increased apoptotic process], in Lung, Epithelial Cells, Cell Line (PMID 34687491)
- Niacinamide promotes the reaction [Lipopolysaccharides results in increased apoptotic process], in Lung, Epithelial Cells, Cell Line, Tumor (PMID 23363613)
- NLRP3 protein promotes the reaction [Lipopolysaccharides results in increased apoptotic process], in Chondrocytes, Cell Line, Transformed (PMID 34791735)
- [NOS2 protein results in increased abundance of Nitric Oxide] inhibits the reaction [Lipopolysaccharides results in increased apoptotic process], in Arteries, Endothelial Cells, Cells, Cultured (PMID 9288130)
- [NOS2 protein results in increased abundance of Nitric Oxide] inhibits the reaction [Lipopolysaccharides results in increased apoptotic process], in Pulmonary Artery, Endothelial Cells, Cells, Cultured (PMID 9755104)
- pyrazolanthrone inhibits the reaction [Lipopolysaccharides results in increased apoptotic process], in Endothelial Cells, Cell Line (PMID 33677747)
- Quercetin inhibits the reaction [Lipopolysaccharides results in increased apoptotic process], in Chondrocytes, Cell Line, Transformed (PMID 34791735)
- Quercetin inhibits the reaction [Lipopolysaccharides results in increased apoptotic process], in Mouth, Keratinocytes, Cells, Cultured (PMID 32329368)
- Quercetin inhibits the reaction [NLRP3 protein promotes the reaction [Lipopolysaccharides results in increased apoptotic process]], in Chondrocytes, Cell Line, Transformed (PMID 34791735)
- Quercetin promotes the reaction [Acetylcysteine inhibits the reaction [Lipopolysaccharides results in increased apoptotic process]], in Chondrocytes, Cell Line, Transformed (PMID 34791735)
- REG3A protein inhibits the reaction [daphnetin inhibits the reaction [Lipopolysaccharides results in increased apoptotic process]], in Caco-2 Cells (PMID 37209277)
- Resveratrol inhibits the reaction [Lipopolysaccharides results in increased apoptotic process], in Lung, Epithelial Cells, Cell Line, Tumor (PMID 23363613)
- RNF31 protein affects the reaction [Lipopolysaccharides results in increased apoptotic process], in Liver, Cell Line (PMID 34416243)
- RNF31 protein inhibits the reaction [TNFAIP3 protein inhibits the reaction [Lipopolysaccharides results in increased apoptotic process]], in Liver, Cell Line (PMID 34416243)
- RNF31 protein promotes the reaction [Lipopolysaccharides results in increased apoptotic process], in Liver, Cell Line (PMID 34416243)
- semaglutide inhibits the reaction [Lipopolysaccharides results in increased apoptotic process], in Pulmonary Artery, Endothelial Cells (PMID 36075570)
- [Simvastatin co-treated with Lipopolysaccharides] results in increased apoptotic process, in Joint Capsule, Fibroblasts, Cells, Cultured (PMID 19771181)
- Sirolimus inhibits the reaction [Lipopolysaccharides inhibits the reaction [Daunorubicin results in increased apoptotic process]], in HT29 Cells (PMID 18789402)
- Sirolimus inhibits the reaction [Lipopolysaccharides inhibits the reaction [Oxaliplatin results in increased apoptotic process]], in HT29 Cells (PMID 18789402)
- SOD2 protein inhibits the reaction [Lipopolysaccharides results in increased apoptotic process], in Pulmonary Artery, Endothelial Cells, Cells, Cultured (PMID 9755104)
- Sodium Salicylate inhibits the reaction [Lipopolysaccharides results in decreased apoptotic process], in Neutrophils, Cells, Cultured (PMID 16936242)
- SREBF2 protein affects the reaction [Lipopolysaccharides results in increased apoptotic process], in Endothelial Cells, Cell Line (PMID 33677747)
- [Tetradecanoylphorbol Acetate co-treated with Calcimycin] inhibits the reaction [semaglutide inhibits the reaction [Lipopolysaccharides results in increased apoptotic process]], in Pulmonary Artery, Endothelial Cells (PMID 36075570)
- TLR4 protein inhibits the reaction [NEAT1 affects the reaction [Lipopolysaccharides results in increased apoptotic process]], in A549 Cells (PMID 34687491)
- TLR4 protein inhibits the reaction [NEAT1 affects the reaction [Lipopolysaccharides results in increased apoptotic process]], in Lung, Epithelial Cells, Cell Line (PMID 34687491)
- TNFAIP3 protein affects the reaction [RNF31 protein affects the reaction [Lipopolysaccharides results in increased apoptotic process]], in Liver, Cell Line (PMID 34416243)
- TNFAIP3 protein inhibits the reaction [Lipopolysaccharides results in increased apoptotic process], in Liver, Cell Line (PMID 34416243)
- TRPM7 protein inhibits the reaction [MIR17 inhibits the reaction [Lipopolysaccharides results in increased apoptotic process]], in Kidney Tubules, Proximal, Cell Line, Transformed (PMID 37483096)
- UBE2I protein inhibits the reaction [Lipopolysaccharides results in increased apoptotic process], in Endothelial Cells, Cell Line (PMID 33677747)
- 4-phenylbutyric acid inhibits the reaction [Lipopolysaccharides results in increased autophagosome assembly], in Lung, Cell Line, Tumor (PMID 28245985)
- Lipopolysaccharides results in increased autophagosome assembly, in Lung, Cell Line, Tumor (PMID 28245985)
- EIF2AK2 protein affects the reaction [[TNFSF11 protein results in increased susceptibility to Lipopolysaccharides] which results in increased bone resorption], in RAW 264.7 Cells (PMID 27718290)
- GW 506033X inhibits the reaction [[TNFSF11 protein results in increased susceptibility to Lipopolysaccharides] which results in increased bone resorption], in RAW 264.7 Cells (PMID 27718290)
- [TNFSF11 protein results in increased susceptibility to Lipopolysaccharides] which results in increased bone resorption, in RAW 264.7 Cells (PMID 27718290)
